Organism: Homo sapiens
Source: GPCRdb, subfamily

Members (5):
SSTR1, SSTR2, SSTR3, SSTR4, SSTR5

Category: Somatostatin receptors